Enzyme: PR:Q39026
Species: Arabidopsis thaliana
Database: iPTMnet
Note: the organism is that of the substrates

Substrates (phosphorylation sites) (5):
- MYB41 (myb domain protein 41): S251 (PRO); PMID 22575450
- AT1G80180 (uncharacterized protein): S105 (PRO); PMID 22631074
- EBP (ethylene-responsive element binding protein): S151 (PRO); PMID 22631074
- AT2G14850 (transcriptional regulator of RNA polII, SAGA, subunit): S105 (PRO); PMID 22631074
- ERF6 (ethylene responsive element binding factor 6): S266 (PRO); S269 (PRO); PMID 23300166
